Pathway figure: Ethanolamine utilization in Vibrio spp
Paper: Ethanolamine utilization in Vibrio alginolyticus. Neelam Khatri, et al. Biol Direct. 2012;7:45-45. PMC3542024, F1

Caption: Ethanolamine utilization in Vibrio spp. a) Schematic diagram of ethanolamine utilization: Ethanolamine is transported into the cytoplasm by the action of transporter proteins EutH, eat and via passive diffusion. Ethanolamine is then broken down into ammonia and acetaldehyde by the EutBC complex. Ammonia is further utilized by the purine and amino-acid synthesis pathways. Acetaldehyde is converted into Acetyl-P and Acetyl-CoA by the action of EutD, EutE and EutG proteins. The microcompartment made up of the EutKLMNS structural proteins help sequester volatile metabolites like acetaldehyde and the enzymes required for ethanolamine utilization. The microcompartment and EutH proteins which are not present in V. alginolyticus are circled with dotted lines. Structural diagrams of homology models of the various enzymes are shown at their respective locations in the pathway. The EutB protein adopts a TIM barrel fold; the EutC protein adopts an anticodon-binding domain like fold while EutD, EutE and EutG adopt the Rossmann fold. b) Maximum likelihood evolutionary tree based on the EutB sequences: The branch color represents bootstrap support: green >80% and red <50%. The colored circle marks bacterial clades: burly wood, Alphaproteobacteria; chocolate, Betaproteobacteria; dark sea green, Gammaproteobacteria; corn flower blue, Deltaproteobacteria; cyan, Firmicutes; blue violet, Actinobacter; dark cyan, Acidobacter; dark olive green, Fusobacter; grey, Chlorophlexi; and dark salmon, Bacteroidetes. The ovals with shaded background mark the clades that contain Gammaproteobacteria. Abbreviations of organism names are as per the Additional file : Figure S1. c) Growth curve of Vibrio alginolyticus in minimal media containing ethanolamine: 25 ml minimal media was inoculated with a 1:100 dilution of an exponentially grown culture of Vibrio alginolyticus strain V105. The culture was grown at 30°C and growth at various time points was monitored spectrophotometrically by measuring OD600nm.
